RPL17P9 (Homo sapiens): relations recorded in Comparative Toxicogenomics Database

RPL17P9 is affected by chloropicrin [PMID 26352163].